# The Homer1 (Homer1) Family of Excitation-Contraction Coupling Proteins (TC 8.A.29)

Transporter Classification Database family. Class 8: Accessory Factors Involved in Transport; subclass 8.A: Auxiliary transport proteins. 1 transport systems.

8.A.29.1.1  The Homer protein homologue1 (Ves1-1) Animals Ves1-1 of Mus musculus (Q9Z2Y3)
Protein: Homer1 (Q9Z2Y3) - Homer protein homolog 1 - Mus musculus (Mouse) - 1 TMS - Cytoplasm
PMIDs: 9808458, 12176012, 9808459, 10851183, 12379179, 17107665
Pfam: PF00568